Ketoconazole
Cyprinus carpio, Comparative Toxicogenomics Database, MeSH D007654

Interactions in context:
- Ketoconazole inhibits the reaction [Rifampin results in increased expression of CYP2K19 mRNA] (PMID 22559005)
- Ketoconazole inhibits the reaction [Rifampin results in increased expression of CYP3A mRNA] (PMID 22559005)
